MNXR185283: reaction in the MetaNetX namespace

Reaction: DNA-deoxycytidine-thymidine-dimer (MNXM1091481) + 2 H2O (WATER) = 2 DNA-containing-a-Apyrimidinic-Sites (MNXM728959) + 5-amino-4a-methyl-1,2,3,4,4a,4b,7,8,8a,8b-decahydro-1,3,6,8-tetraazabiphenylene-2,4,7-trione (MNXM818662)
Mass and charge balanced.

The same reaction in each source database:
- ModelSEED rxn43638: 2 H2O + DNA-deoxycytidine-thymidine-dimer = 2 DNA-containing-a-Apyrimidinic-Sites + 5-amino-4a-methyl-1,2,3,4,4a,4b,7,8,8a,8b-decahydro-1,3,6,8-tetraazabiphenylene-2,4,7-trione
